# 3-Hydroxy-3-methylglutaryl-coenzyme A reductase (HMGCR, UniProt P04035)

Organism: Homo sapiens
EC: 1.1.1.34
Copies in the complex: 2

## Function
Transmembrane glycoprotein that is the rate-limiting enzyme in cholesterol biosynthesis as well as in the biosynthesis of nonsterol isoprenoids that are essential for normal cell function including ubiquinone and geranylgeranyl proteins.

## Reactions catalysed
3-Hydroxy-3-methylglutaryl-CoA + NADPH => Mevalonic acid + NADP + Coenzyme A
L-Glutamic acid => γ-Aminobutyric acid + Carbon dioxide
Mevalonic acid + Coenzyme A + 2 NADP <= 3-Hydroxy-3-methylglutaryl-CoA + 2 Hydrogen Ion + 2 NADPH

## Regulation
Simvastatin inhibits (-) 3-Hydroxy-3-methylglutaryl-coenzyme A reductase
Pravastatin inhibits (-) 3-Hydroxy-3-methylglutaryl-coenzyme A reductase
Rosuvastatin inhibits (-) 3-Hydroxy-3-methylglutaryl-coenzyme A reductase
Atorvastatin inhibits (-) 3-Hydroxy-3-methylglutaryl-coenzyme A reductase